MNXR178391: RXN0-2542.ce

Reaction: Mono-Di-And-Tri-Saccharides-LT-600Da (MNXM532008) [side 1] = Mono-Di-And-Tri-Saccharides-LT-600Da (MNXM532008) [side 2]
Mass and charge balanced. Transport between compartments.
Compounds:
- Mono-Di-And-Tri-Saccharides-LT-600Da (MNXM532008; seedM:cpd29405)

The same reaction in each source database:
- ModelSEED rxn28617 (RXN0-2542.ce): Mono-Di-And-Tri-Saccharides-LT-600Da [outside] = Mono-Di-And-Tri-Saccharides-LT-600Da [inside]
